Glyoxylate and dicarboxylate metabolism; rn01100 Metabolic pathways; rn01120 Microbial metabolism in diverse environments; rn01200 Carbon metabolism in Acinetobacter baumannii ATCC 19606 = CIP 70.34 = JCM 6841
Subsystem of Curated model of A. baumannii ATCC 19606 (BioModels MODEL2406250008), a genome-scale metabolic model of Acinetobacter baumannii ATCC 19606 = CIP 70.34 = JCM 6841. It holds 1 reaction and 1 gene.

1. isocitrate glyoxylate-lyase (succinate-forming), EC 4.1.3.1
   Isocitrate -> Succinate + Glyoxylate  (cytoplasm)
   Genes: PROKKA_00270